Pathway figure: Wing Polyphenism in the Brown PlanthopperDietary glucose concentration above a threshold level activates the insulin signaling pathway, which represses the transcription factor FOXO
Paper: Cell Cycle Progression Determines Wing Morph in the Polyphenic Insect Nilaparvata lugens. Xinda Lin, et al. iScience. 2020 Apr 24;23(4):101040. PMC7170998, F8

Caption: Model of Wing Polyphenism in the Brown PlanthopperDietary glucose concentration above a threshold level activates the insulin signaling pathway, which represses the transcription factor FOXO. If the insulin signaling pathway is not activated, FOXO is active. FOXO directly or indirectly acts on cell cycle progression in wing pads: if FOXO is active cell-cycle progression is arrested (at G2/M) and short-winged adults develop. If FOXO is not active cell-cycle progression continues past G2/M, cells continue through multiple rounds of mitosis, and long-winged adults develop.
